Relations of Homo sapiens PRAF2 in Comparative Toxicogenomics Database, through Pathway Commons
Pathway Commons computed the links between genes from records about chemicals. Many just mean that two genes share a chemical or a treatment in the cited papers.

PRAF2 has its expression controlled by ESR2 [PMID 20884965]; FGF2 [PMID 37664457].
PRAF2 is affected by Copper [PMID 20971185]; Delta(9)-tetrahydrocannabinol [PMID 29691375]; Resveratrol [PMID 23557933]; Selenium [PMID 19244175]; acrylamide [PMID 32763439]; antimycin A [PMID 33512557]; atrazine [PMID 22378314]; benzo[a]pyrene [PMID 27901495]; bisphenol A [PMID 29275510, 31601247, 33376534, 34186270]; doxorubicin [PMID 29803840]; genistein [PMID 20884965]; ivermectin [PMID 32959892]; ozone [PMID 35430440]; sunitinib [PMID 31533062]; tebufenpyrad [PMID 33512557]; tetrahydropalmatine [PMID 20109541]; valproic acid [PMID 17292431, 19101580, 25979313, 28001369, 29154799].